A compound

Properties
Formula: C40H58O2
Exact mass: 570.4437
Mol weight: 570.8873

The compound described above: 15,15'-Dihydroxy-beta-carotene
KEGG compound C20332

Cross-references
PubChem: 163312070
